Ortholog: interleukin 34
KEGG ortholog K22633
Symbol: IL34

Pathways
* Cytokine-cytokine receptor interaction (map04060)
* Viral protein interaction with cytokine and cytokine receptor (map04061)

Functional classification
* KEGG Orthology (KO) > Brite Hierarchies > Protein families: signaling and cellular processes > Cytokines and neuropeptides
* Cytokines and neuropeptides > Cytokines > Interleukins

Genes in model organisms
* Homo sapiens (human): IL34
* Mus musculus (house mouse): Il34
* Rattus norvegicus (rat): Il34
* Danio rerio (zebrafish): il34

References
* Lin H et al. Discovery of a cytokine and its receptor by functional screening of the extracellular proteome. Science 320:807-11 (2008) doi:10.1126/science.1154370
